A lipid-related gene of Arabidopsis thaliana (LIPID MAPS Proteome Database).

EC Number: 2.4.1.12
BioCyc pathways: cellulose biosynthesis
GO function: cellulose synthase (UDP-forming) activity (IEA); zinc ion binding (IEA)
GO process: cell growth (IMP); cell wall organization (IEA); cellulose biosynthetic process (IMP); cortical microtubule organization (IMP); primary cell wall biogenesis (IMP)
GO component: Golgi apparatus (IDA); cellulose synthase complex (NAS); integral component of membrane (IEA); membrane (IDA); plasma membrane (IDA)
Domains: Cellulose synthase; Cellulose synthase, RING-type zinc finger; Nucleotide-diphospho-sugar transferases; Zinc finger, RING-type; Zinc finger, RING/FYVE/PHD-type

This is CESA6, cellulose synthase A catalytic subunit 6 [UDP-forming] (Arabidopsis thaliana).